Curated chemical-gene interactions, Comparative Toxicogenomics Database
Organism: Homo sapiens

Interactions in context:
- the compound inhibits the reaction [Glucose results in increased expression of BAX protein] (PMID 37417536)
- the compound inhibits the reaction [Glucose results in decreased expression of BCL2 protein] (PMID 37417536)
- the compound inhibits the reaction [Glucose results in increased cleavage of CASP3 protein] (PMID 37417536)
- the compound inhibits the reaction [Glucose results in decreased expression of FOXO3 protein] (PMID 37417536)
- the compound inhibits the reaction [Glucose results in decreased expression of SIRT3 protein] (PMID 37417536)

Effects on cell and tissue processes:
- the compound inhibits the reaction [Glucose results in increased apoptotic process], in Endothelial Progenitor Cells, Cells, Cultured (PMID 37417536)
- the compound inhibits the reaction [Glucose results in decreased cellular metabolic process], in Endothelial Progenitor Cells, Cells, Cultured (PMID 37417536)
- the compound inhibits the reaction [Glucose results in decreased cellular respiration], in Endothelial Progenitor Cells, Cells, Cultured (PMID 37417536)
- the compound inhibits the reaction [[Glucose affects regulation of mitochondrial membrane potential] which results in increased membrane depolarization], in Endothelial Progenitor Cells, Cells, Cultured, Mitochondria (PMID 37417536)
- the compound inhibits the reaction [Glucose results in increased membrane depolarization], in Endothelial Progenitor Cells, Cells, Cultured, Mitochondria (PMID 37417536)
- the compound inhibits the reaction [[Glucose affects reactive oxygen species metabolic process] which results in increased abundance of Reactive Oxygen Species], in Endothelial Progenitor Cells, Cells, Cultured (PMID 37417536)

Compound: polyethylene glycol loxenatide (MeSH C000601947)
